Probable glycerol-3-phosphate acyltransferase (plsY, b3059, UniProt P60782); also called G3P acyltransferase, GPAT, Lysophosphatidic acid synthase, LPA synthase

Organism: Escherichia coli K-12 MG1655
EC: 2.3.1.15, 2.3.1.n5
Location: Cell inner membrane; Multi-pass membrane protein
General function: Involved in glycerol-3-phosphate O-acyltransferase acti
Specific function: Catalyzes the transfer of an acyl group from acyl-ACP to glycerol-3-phosphate (G3P) to form lysophosphatidic acid (LPA). This enzyme can also utilize acyl-CoA as fatty acyl donor, but not acyl-PO(4) (Probable)

Reactions:
Glycerol 3-phosphate + Acyl-CoA <=> 1-Acyl-sn-glycerol 3-phosphate + Coenzyme A
Acyl-[acyl-carrier protein] + Glycerol 3-phosphate <=> 1-Acyl-sn-glycerol 3-phosphate + Acyl-carrier protein
Acyl-[acyl-carrier-protein] + Glycerol 3-phosphate => [acyl-carrier-protein] + 1-acyl-sn-glycerol 3-phosphate

Metabolites:
1-Dodecanoyl-sn-glycerol 3-phosphate; 1-Hexadec-9-enoyl-sn-glycerol 3-phosphate; 1-hexadecanoyl-sn-glycerol 3-phosphate; 1-Octadec-11-enoyl-sn-glycerol 3-phosphate; 1-Octadecanoyl-sn-glycerol 3-phosphate; 1-Tetradec-7-enoyl-sn-glycerol 3-phosphate; 1-Tetradecanoyl-sn-glycerol 3-phosphate; Coenzyme A; Dodecanoly-phosphate (n-C12:0); Glycerol 3-phosphate; Hexadecanoyl-phosphate (n-C16:0); Hydrogen ion; Octadecanoyl-phosphate (n-C18:0); Octadecanoyl-phosphate (n-C18:1); Phosphate; Tetradecanoyl-phosphate (n-C14:0)

Gene Ontology:
Component: cell part; membrane; plasma membrane

References:
PMID 9278503, PMID 7984428, PMID 8389741, PMID 15919996, PMID 16738553, PMID 16949372, PMID 17645809